A human signalling or metabolic network element (an asterisk marks a variant)

Definition
BHRF1 -| BCL2L11

Steps
(1) BHRF1 inhibits BCL2L11.

Perturbants
- K19463 (BHRF1)  BHRF1; EBV apoptosis regulator BHRF1

Genes
- BCL2L11; BCL2 like 11 (GeneID 10018)

Name of this network: EBV BHRF1 to intrinsic apoptotic pathway
KEGG network element N00474, Homo sapiens
Type: Pathogen

Network maps
- Epstein-Barr virus (EBV) (nt06165)

Pathways
- Epstein-Barr virus infection (hsa05169)

Diseases
- Burkitt lymphoma (H00008)
- Hodgkin lymphoma (H00007)
- Nasopharyngeal cancer (H00054)

References
- Spender LC and Inman GJ. Inhibition of germinal centre apoptotic programmes by epstein-barr virus. Adv Hematol 2011:829525 (2011) doi:10.1155/2011/829525
- Kvansakul M et al. Structural basis for apoptosis inhibition by Epstein-Barr virus BHRF1. PLoS Pathog 6:e1001236 (2010) doi:10.1371/journal.ppat.1001236
- Fu Q et al. Epstein-Barr virus interactions with the Bcl-2 protein family and apoptosis in human tumor cells. J Zhejiang Univ Sci B 14:8-24 (2013) doi:10.1631/jzus.B1200189
